ZNF189 (zinc finger protein 189)
Homo sapiens, CollecTRI

Content: signed transcription factor to target gene interactions collected from curated and text-mined resources

Targets with no sign in the literature, counted as activated by default (1):
- CDKN2A (cyclin dependent kinase inhibitor 2A): HTRI; PMID 19340300
